a [RedX acyl-carrier protein]-(1H-pyrrole-2-carbonyl)-L-cysteine (cpd48925) in ModelSEED biochemistry

formula C8H9N2O2R2S, charge 1; SMILES *[NH2+][C@@H](CSC(=O)c1ccc[nH]1)C(*)=O

Synonyms: redX-Cys-pyrrole-2-carboxyl thioester

MetaCyc RedX-pyrrole-2-carboxylate

Formed in:
- L-Cysteine-Desulfurases + a 1H-pyrrole-2-carbonyl-[RedO prolyl-carrier protein] <=> a holo-[RedO prolyl-carrier protein] + a [RedX acyl-carrier protein]-(1H-pyrrole-2-carbonyl)-L-cysteine (rxn58050)
Consumed in:
- H+ + Malonyl-acyl-carrierprotein- + a [RedX acyl-carrier protein]-(1H-pyrrole-2-carbonyl)-L-cysteine <=> CO2 + L-Cysteine-Desulfurases + PigH-3-oxo-3-1H-pyrrol-2-yl-propanoate (rxn57429)